Pathway: IMP biosynthesis via de novo pathway
Organism: Methanothrix thermoacetophila (strain DSM 6194 / JCM 14653 / NBRC 101360 / PT) (Methanosaeta thermophila)

Class: Purine metabolism

Sub-pathway: 5-amino-1-(5-phospho-D-ribosyl)imidazole from N(2)-formyl-N(1)-(5-phospho-D-ribosyl)glycinamide
Step 1 of 2: Phosphoribosylformylglycinamidine synthase subunit PurL, gene purL (Mthe_0099), UniProt A0B5C7, EC 6.3.5.3
  N(2)-formyl-N(1)-(5-phospho-beta-D-ribosyl)glycinamide + L-glutamine + ATP + H2O = 2-formamido-N(1)-(5-O-phospho-beta-D-ribosyl)acetamidine + L-glutamate + ADP + phosphate + H(+) [RHEA:17129]
  Location: Cytoplasm
  Function: Part of the phosphoribosylformylglycinamidine synthase complex involved in the purines biosynthetic pathway. Catalyzes the ATP-dependent conversion of formylglycinamide ribonucleotide (FGAR) and glutamine to yield formylglycinamidine ribonucleotide (FGAM) and glutamate. The FGAM synthase complex is composed of three subunits. PurQ produces an ammonia molecule by converting glutamine to glutamate. PurL transfers the ammonia molecule to FGAR to form FGAM in an ATP-dependent manner. PurS interacts with PurQ and PurL and is thought to assist in the transfer of the ammonia molecule from PurQ to PurL.
  Evidence for the pathway: by sequence model
Step 1 of 2: Phosphoribosylformylglycinamidine synthase subunit PurQ, gene purQ (Mthe_0098), UniProt A0B5C6, EC 6.3.5.3, 3.5.1.2
  N(2)-formyl-N(1)-(5-phospho-beta-D-ribosyl)glycinamide + L-glutamine + ATP + H2O = 2-formamido-N(1)-(5-O-phospho-beta-D-ribosyl)acetamidine + L-glutamate + ADP + phosphate + H(+) [RHEA:17129]
  L-glutamine + H2O = L-glutamate + NH4(+) [RHEA:15889]
  Location: Cytoplasm
  Evidence for the pathway: by sequence model

Sub-pathway: 5-formamido-1-(5-phospho-D-ribosyl)imidazole-4-carboxamide from 5-amino-1-(5-phospho-D-ribosyl)imidazole-4-carboxamide (formate route)
Step 1 of 1: 5-formaminoimidazole-4-carboxamide-1-(beta)-D-ribofuranosyl 5'-monophosphate synthetase, gene purP (Mthe_0184), UniProt A0B5K9, EC 6.3.4.23
  5-amino-1-(5-phospho-beta-D-ribosyl)imidazole-4-carboxamide + formate + ATP = 5-formamido-1-(5-phospho-D-ribosyl)imidazole-4-carboxamide + ADP + phosphate [RHEA:24836]
  Cofactors: Mg(2+), Mn(2+)
  Evidence for the pathway: by sequence model

Sub-pathway: IMP from 5-formamido-1-(5-phospho-D-ribosyl)imidazole-4-carboxamide
Step 1 of 1: IMP cyclohydrolase, gene purO (Mthe_1644), UniProt A0B9N7, EC 3.5.4.10
  IMP + H2O = 5-formamido-1-(5-phospho-D-ribosyl)imidazole-4-carboxamide [RHEA:18445]
  Function: Catalyzes the cyclization of 5-formylamidoimidazole-4-carboxamide ribonucleotide to IMP.
  Evidence for the pathway: by sequence model
